oxidized [electron-transfer flavoprotein] + hexadecanoyl-CoA + H(+) = (2E)-hexadecenoyl-CoA + reduced [electron-transfer flavoprotein]
Rhea reaction RHEA:43448

Participants:
- oxidized [electron-transfer flavoprotein]: GENERIC:10685; reactive part FAD (CHEBI:57692)
- hexadecanoyl-CoA [palmitoyl-CoA(4−)]: CHEBI:57379; formula C37H62N7O17P3S, charge -4; SMILES CCCCCCCCCCCCCCCC(=O)SCCNC(=O)CCNC(=O)[C@H](O)C(C)(C)COP(=O)([O-])OP(=O)([O-])OC[C@H]1O[C@@H](n2cnc3c(N)ncnc32)[C@H](O)[C@@H]1OP(=O)([O-])[O-]
- H(+) [hydron]: CHEBI:15378; formula H, charge 1; SMILES [H+]
- (2E)-hexadecenoyl-CoA [(E)-hexadec-2-enoyl-CoA(4−)]: CHEBI:61526; formula C37H60N7O17P3S, charge -4; SMILES CCCCCCCCCCCCC/C=C/C(=O)SCCNC(=O)CCNC(=O)[C@H](O)C(C)(C)COP(=O)([O-])OP(=O)([O-])OC[C@H]1O[C@@H](n2cnc3c(N)ncnc32)[C@H](O)[C@@H]1OP(=O)([O-])[O-]
- reduced [electron-transfer flavoprotein]: GENERIC:10686; reactive part FADH2 (CHEBI:58307)
Reaction SMILES (left to right): CC1=CC2=C(C=C1C)N(C[C@H](O)[C@H](O)[C@H](O)COP(=O)([O-])OP(=O)([O-])OC[C@H]1O[C@@H](N3C=NC4=C3N=CN=C4N)[C@H](O)[C@@H]1O)C1=NC(=O)[N-]C(=O)C1=N2.CCCCCCCCCCCCCCCC(=O)SCCNC(=O)CCNC(=O)[C@H](O)C(C)(C)COP(=O)([O-])OP(=O)([O-])OC[C@H]1O[C@@H](N2C=NC3=C2N=CN=C3N)[C@H](O)[C@@H]1OP(=O)([O-])[O-].[H+]>>CCCCCCCCCCCCC/C=C/C(=O)SCCNC(=O)CCNC(=O)[C@H](O)C(C)(C)COP(=O)([O-])OP(=O)([O-])OC[C@H]1O[C@@H](N2C=NC3=C2N=CN=C3N)[C@H](O)[C@@H]1OP(=O)([O-])[O-].CC1=CC2=C(C=C1C)N(C[C@H](O)[C@H](O)[C@H](O)COP(=O)([O-])OP(=O)([O-])OC[C@H]1O[C@@H](N3C=NC4=C3N=CN=C4N)[C@H](O)[C@@H]1O)C1=C(N2)C(=O)NC(=O)N1
Status: approved, chemically balanced.
Gene Ontology function: GO:0004466 long-chain fatty acyl-CoA dehydrogenase activity
Specific form of: a long-chain 2,3-saturated fatty acyl-CoA + oxidized [electron-transfer flavoprotein] + H(+) = a long-chain (2E)-enoyl-CoA + reduced [electron-transfer flavoprotein] (RHEA:17721)

Enzymes curated in Swiss-Prot (22 proteins, 9 organisms):
- Homo sapiens (Human): ACADM, Medium-chain specific acyl-CoA dehydrogenase, mitochondrial (P11310; physiological direction left-to-right; experimental; PMID:21237683, PMID:8823175); ACADL, Long-chain specific acyl-CoA dehydrogenase, mitochondrial (P28330; physiological direction left-to-right; experimental; PMID:21237683, PMID:32389575, PMID:8155643, PMID:8823175); ACADVL, Very long-chain acyl-CoA dehydrogenase, mitochondrial (P49748; physiological direction left-to-right; experimental; PMID:21237683, PMID:7668252, PMID:9461620, PMID:9599005, PMID:9839948); ACAD9, Complex I assembly factor ACAD9, mitochondrial (Q9H845; physiological direction left-to-right; experimental; PMID:12359260, PMID:16020546, PMID:21237683, PMID:24158852, PMID:40255280)
- Mus musculus (Mouse): Acadm, Medium-chain specific acyl-CoA dehydrogenase, mitochondrial (P45952; physiological direction left-to-right; experimental; PMID:16121256); Acadvl, Very long-chain specific acyl-CoA dehydrogenase, mitochondrial (P50544; physiological direction left-to-right; by similarity); Acadl, Long-chain specific acyl-CoA dehydrogenase, mitochondrial (P51174; physiological direction left-to-right; experimental; PMID:9861014); Acad9, Complex I assembly factor ACAD9, mitochondrial (Q8JZN5; physiological direction left-to-right; by similarity)
- Mycobacterium tuberculosis (strain ATCC 25618 / H37Rv): fadE5, Broad-specificity linear acyl-CoA dehydrogenase FadE5 (O53666; experimental; PMID:32601219)
- Mycolicibacterium smegmatis (strain ATCC 700084 / mc(2)155) (Mycobacterium smegmatis): fadE5, Broad-specificity linear acyl-CoA dehydrogenase FadE5 (Q3L887; experimental; PMID:32601219)
- Rattus norvegicus (Rat): Acad9, Complex I assembly factor ACAD9, mitochondrial (B1WC61; physiological direction left-to-right; by similarity); Acadm, Medium-chain specific acyl-CoA dehydrogenase, mitochondrial (P08503; physiological direction left-to-right; by similarity); Acadl, Long-chain specific acyl-CoA dehydrogenase, mitochondrial (P15650; physiological direction left-to-right; experimental; PMID:3968063); Acadvl, Very long-chain specific acyl-CoA dehydrogenase, mitochondrial (P45953; physiological direction left-to-right; experimental; PMID:1730632, PMID:8034667)
- Bos taurus (Bovine): ACADVL, Very long-chain specific acyl-CoA dehydrogenase, mitochondrial (P48818; physiological direction left-to-right; by similarity); ACADM, Medium-chain specific acyl-CoA dehydrogenase, mitochondrial (Q3SZB4; physiological direction left-to-right; by similarity)
- Macaca fascicularis (Crab-eating macaque) (Cynomolgus monkey): ACADL, Long-chain specific acyl-CoA dehydrogenase, mitochondrial (Q60HI0; physiological direction left-to-right; by similarity); ACADVL, Very long-chain specific acyl-CoA dehydrogenase, mitochondrial (Q8HXY7; physiological direction left-to-right; by similarity); ACADM, Medium-chain specific acyl-CoA dehydrogenase, mitochondrial (Q8HXY8; physiological direction left-to-right; by similarity)
- Pan troglodytes (Chimpanzee): ACADM, Medium-chain specific acyl-CoA dehydrogenase, mitochondrial (A5A6I0; physiological direction left-to-right; by similarity)
- Sus scrofa (Pig): ACADM, Medium-chain specific acyl-CoA dehydrogenase, mitochondrial (P41367; physiological direction left-to-right; by similarity); ACADL, Long-chain specific acyl-CoA dehydrogenase, mitochondrial (P79274; physiological direction left-to-right; by similarity)

Literature: PMID:9839948, PMID:17374501, PMID:8823175, PMID:9861014, PMID:21237683
